AMP biosynthesis via salvage pathway in Bacillus cereus (strain ATCC 10987 / NRS 248)

Class: Purine metabolism

Sub-pathway: AMP from ADP
Step 1 of 1: Adenylate kinase, gene adk (BCE_0131), UniProt Q73F75, EC 2.7.4.3
  AMP + ATP = 2 ADP [RHEA:12973]
  Location: Cytoplasm
  Evidence for the pathway: by sequence model

Sub-pathway: AMP from adenine
Step 1 of 1: Adenine phosphoribosyltransferase, gene apt (BCE_4492), UniProt Q730C4, EC 2.4.2.7
  AMP + diphosphate = 5-phospho-alpha-D-ribose 1-diphosphate + adenine [RHEA:16609]
  Location: Cytoplasm
  Evidence for the pathway: by sequence model
